Spermatogenesis enabled by cdk1 Drer
GO-CAM causal activity model. Organism: Danio rerio.

Activities:
1. activity of cdk1 [mutant phenotype: PMID 39243300]
   is causally upstream of or within spermatogenesis [mutant phenotype: PMID 39243300]

Gene products: cdk1